MNXR168777: reaction in the MetaNetX namespace

Reaction: 2 H(+) (MNXM1) + ATP (MNXM3) + 2 AMP (MNXM728294) = 5'-triphosphoadenylyl-(2'->5')-adenylyl-(2'->5')-adenosine (MNXM741710) + 2 H2O (WATER)
Mass and charge balanced.
Compounds:
- H(+) (MNXM1; mnx:PROTON), H, charge 1, SMILES [H+]
- ATP (MNXM3; chebi:30616), C10H12N5O13P3, charge -4, SMILES NC1=NC=NC2=C1N=CN2[C@@H]1O[C@H](COP(=O)([O-])OP(=O)([O-])OP(=O)([O-])[O-])[C@@H](O)[C@H]1O
- AMP (MNXM728294; chebi:456215), C10H12N5O7P, charge -2, SMILES NC1=NC=NC2=C1N=CN2[C@@H]1O[C@H](COP(=O)([O-])[O-])[C@@H](O)[C@H]1O
- 5'-triphosphoadenylyl-(2'->5')-adenylyl-(2'->5')-adenosine (MNXM741710; chebi:67143), C30H34N15O25P5, charge -6, SMILES NC1=NC=NC2=C1N=CN2[C@@H]1O[C@H](COP(=O)([O-])O[C@@H]2[C@H](O)[C@@H](COP(=O)([O-])O[C@@H]3[C@H](O)[C@@H](COP(=O)([O-])OP(=O)([O-])OP(=O)([O-])[O-])O[C@H]3N3C=NC4=C3N=CN=C4N)O[C@H]2N2C=NC3=C2N=CN=C3N)[C@@H](O)[C@H]1O
- H2O (WATER; mnx:WATER), H2O, charge 0, SMILES [H]O[H]

The same reaction in each source database:
- Rhea 45964: 5'-triphosphoadenylyl-(2'->5')-adenylyl-(2'->5')-adenosine + 2 H2O = 2 AMP + ATP + 2 H(+)
